8-azidoadenosine 5'-triphosphate
Rattus norvegicus, Comparative Toxicogenomics Database, MeSH C017040

Interactions in context:
- Vanadates promotes the reaction [8-azidoadenosine 5'-triphosphate binds to ABCC1 protein] (PMID 12069597)
- beryllium fluoride promotes the reaction [8-azidoadenosine 5'-triphosphate binds to ABCC6 protein] (PMID 12069597)
- Cobalt promotes the reaction [8-azidoadenosine 5'-triphosphate binds to ABCC6 protein] (PMID 12069597)
- Cobalt promotes the reaction [beryllium fluoride promotes the reaction [8-azidoadenosine 5'-triphosphate binds to ABCC6 protein]] (PMID 12069597)
- Magnesium Chloride promotes the reaction [8-azidoadenosine 5'-triphosphate binds to ABCC6 protein] (PMID 12069597)
- Magnesium Chloride promotes the reaction [beryllium fluoride promotes the reaction [8-azidoadenosine 5'-triphosphate binds to ABCC6 protein]] (PMID 12069597)
- Manganese promotes the reaction [8-azidoadenosine 5'-triphosphate binds to ABCC6 protein] (PMID 12069597)
- Manganese promotes the reaction [beryllium fluoride promotes the reaction [8-azidoadenosine 5'-triphosphate binds to ABCC6 protein]] (PMID 12069597)
- Nickel promotes the reaction [8-azidoadenosine 5'-triphosphate binds to ABCC6 protein] (PMID 12069597)
- Nickel promotes the reaction [beryllium fluoride promotes the reaction [8-azidoadenosine 5'-triphosphate binds to ABCC6 protein]] (PMID 12069597)
